OSW2 (SGD:S000004044)
GO-CAM causal activity model. Organism: Saccharomyces cerevisiae S288C.

Annotated activities:
- OSW2 acts in ascospore wall assembly [PMID 15590821]
- OSW2 has no recorded molecular function [GO_REF:0000015]
Other statements:
- OSW2 (located in cytoplasm) [PMID 24390141]
- OSW2 (located in prospore membrane) [PMID 15590821]